Slc22a19 (MGI:MGI:2442751)
Organism: Mus musculus
Type: Gene Ontology causal activity model

Annotated activities:
- Slc22a19 acts causally upstream of or within transmembrane transport [direct assay: PMID 15068970]
- Slc22a19 has toxin transmembrane transporter activity [direct assay: PMID 15068970]
- Slc22a19 has transmembrane transporter activity [direct assay: PMID 15068970]